Organism: Homo sapiens

Complexes listed under this subunit:
1. [this subunit] x2 [PDB; PDB:9c6w]

Subunit: I3ZN83